Causal activity model. Organism: Danio rerio.

1. activity of tcn2 [mutant phenotype: PMID 34132337]
   is causally upstream of or within cobalamin transport [mutant phenotype: PMID 34132337]

Gene products: tcn2

Model: vitamin B12 transport enabled by tcn2 (D. rerio)